Pathway figure: CD55 regulates self-renewal and cisplatin resistance in endometrioid tumors
Paper: CD55 regulates self-renewal and cisplatin resistance in endometrioid tumors. Caner Saygin, et al. J Exp Med. 2017 Sep 4;214(9):2715-2732. PMC5584126, F8
Possible Homo sapiens genes, matched automatically to the figure's text: CD55, GPI, LCK, SOX2, NANOG, MLH1, BRCA1, ROR2

Caption: CD55 regulates self-renewal and cisplatin resistance in endometrioid tumors. CD55 is glycophosphatidylinositol (GPI)–anchored to lipid rafts and via LIME binding signals intracellularly to ROR2 and LCK. ROR2 via JNK signaling regulates pluripotency gene expression, namely NANOG, SOX2, and OCT4 to maintain stemness in CSCs. In parallel, CD55 via the LCK pathway promotes the expression of DNA repair genes (including BRCA1 and MLH1) to drive cisplatin resistance.
